MNXR118944: reaction in the MetaNetX namespace

Reaction: aldehydo-D-arabinose (MNXM1369503) = D-arabinose (MNXM544)
Mass and charge balanced.
Compounds:
- aldehydo-D-arabinose (MNXM1369503; chebi:46983), C5H10O5, charge 0, SMILES O=C[C@@H](O)[C@H](O)[C@H](O)CO
- D-arabinose (MNXM544; chebi:46994), C5H10O5, charge 0, SMILES OC1OC[C@@H](O)[C@@H](O)[C@@H]1O

The same reaction in each source database:
- MetaCyc RXN-14806: D-arabinopyranose <=> aldehydo-D-arabinose
- ModelSEED rxn44029: D-Arabinose = D-ARABINOSE
